Organism: Homo sapiens
Assembly: Heterohexamer

Components:
1. SEPTIN6 (Septin-6, UniProt Q14141), 2 copies
2. SEPTIN2 (Septin-2, UniProt Q15019), 2 copies
3. SEPTIN7 (Septin-7, UniProt Q16181), 2 copies

PDB structures: 7M6J
EMDB maps: EMD-23698
Evidence: physical interaction evidence used in manual assertion (ECO:0000353); intact:EBI-59047658
References: PMID 22314400, PMID 33039354, PMID 35309913, PMID 36562751, PMID 36127729

Complex: Septin complex, hexamer variant, SEPT2-SEPT6-SEPT-7
Complex Portal accession: CPX-25766
Also called: SEPT2:SEPT6:SEPT7 complex

Cytoskeletal complex that polymerizes to form filaments. Mediates organization of the cytoskeleton, vesicle transport and fusion, chromosome alignment and segregation, and cytokinesis. Septin complexes also bind and bundle filamentous actin, anchoring and stabilizing actin filaments at the plasma membran. Septins play wide ranging roles in development and homeostatic biological processes such as cell motility, sperm integrity, neuron development, tissue morphogenesis, and host-pathogen interactions. Septins are thought to play a protective role in stabilizing epithelial and endothelial barriers to limit immune cell exposure during tissue inflammation in response to enironmental pathogens. Mutations in septins have also been implicated in cancer and neurodegenerative diseases.

Properties: Septin rods polymerize by end-to-end and lateral joining into non-polar linear filaments to form higher order structures such as rings, sheets, and gauzes. Alternating interactions between the short GTP-binding domains (G domains) or between the n- and c-termini of the the basic building block (2:2:2) enables assembly into the higher order structures.

Gene Ontology: cytoskeleton organization (GO:0007010); septin complex (GO:0031105); GTPase activity (GO:0003924)